SLC30A3
Type: protein
Organism: Homo sapiens
Identifier: Q99726
Protein name: Probable proton-coupled zinc antiporter SLC30A3

Targets:
1. SLC30A3 is a component of ZNT1-ZNT3 proton-coupled zinc antiporter complex (complex). PMID 29048339
2. SLC30A3 is a component of ZNT2-ZNT3 proton-coupled zinc antiporter complex (complex). PMID 29048339
3. SLC30A3 is a component of ZNT3-ZNT10 proton-coupled zinc antiporter complex (complex). PMID 29048339
4. SLC30A3 is a component of ZNT3-ZNT4 proton-coupled zinc antiporter complex (complex). PMID 29048339